PCA score plots (A) and loading column plots (B) of TT41 strain (control; Con and 30% of PEG treatment; PEG)
Metabolomics Reveals Lysinibacillus capsici TT41-Induced Metabolic Shifts Enhancing Drought Stress Tolerance in Kimchi Cabbage (Brassica rapa L. subsp. pekinensis). Tae Jin Kim, et al. Metabolites. 2024 Feb;14(2). PMC10890545, F5

PCA score plots (A) and loading column plots (B) of TT41 strain (control; Con and 30% of PEG treatment; PEG). Metabolic pathway diagrams of TT41 strain (control; Con and 30% of PEG treatment; PEG) visualized by PathVisio (C). Unit variance(UV) scaling range is from −1.0 to 1.0. A scaling value >0 is displayed in red and denotes levels higher than the average. A scaling value of <0 is displayed in green and denotes lower levels than the average. Gray color represents substances that have not yet been identified

Candidate Homo sapiens genes, from OCR of the figure and alias matching: KRT6B, KRT17, PCSK2, PKD2, CBX4, KRT16, PCSK1, ENPP1, PKD1, TPD52, PAEP, PREP, PTPN22
